Intestinal uptake of non-heme iron and its regulation
Iron Supplementation in Suckling Piglets: An Ostensibly Easy Therapy of Neonatal Iron Deficiency Anemia. Mateusz Szudzik, et al. Pharmaceuticals (Basel). 2018 Dec;11(4):128. PMC6315738, F1

Intestinal uptake of non-heme iron and its regulation. Non-heme iron absorption occurs mainly in duodenal enterocytes. The first step in the transport of iron across the apical membrane of enterocytes is ferric (Fe3+) to ferrous (Fe2+) iron reduction, catalyzed by the membrane-associated ferrireductase duodenal cytochrome B (DcytB). Ferrous iron is subsequently transported into the enterocyte via the divalent metal transporter 1 (DMT1)-dependent pathway. After crossing the apical membrane, iron enters so called labile iron pool (LIP) in the cytosol and is subsequently used for cellular needs (e.g., for iron–sulfur cluster biogenesis in mitochondria), stored inside the cell in ferritin (Ft, which probably requires the chaperone PCBP1 (poly (rC) binding protein 1) to delivers iron to Ft), or exported into the circulation by the iron exporter ferroportin (FPN) present on the basolateral membrane. Iron export from enterocytes also requires hephaestin (Heph), a multi-copper oxidase, which oxidizes Fe2+ to Fe3+, prior to iron binding by transferrin (Tf) in the blood. The expression of genes involved in iron absorption is regulated intracellularly at the level of transcription by hypoxia inducible factor 2 alpha (HIF2α) and post-transcriptionally via iron regulatory proteins (IRP1 and IRP2). Under iron-deficient conditions, stabilization of HIF2α protein leads to the transcriptional up-regulation of DcytB, Dmt1 and Fpn genes. In contrast, in iron replete enterocytes HIF2α undergoes accelerated proteosomal degradation resulting in the decrease of its transcriptional activity. At low intracellular iron concentrations, IRPs bind to specific iron regulatory elements (IREs) present in the 5′-UTR mRNAs encoding ferritin subunits (H- and L-Ft) or FPN mRNAs and block their translation. On the other hand, direct interactions between IRPs and several IRE motifs in the 3′-UTR DMT1 mRNA stabilize this transcript. The converse regulation of Ft subunits, FPN and DMT1 synthesis, being a consequence of the lack of binding of IRPs to IRE, occurs in enterocytes with high iron level. Importantly, the presence of IRE has also been identified in HIF2α mRNA. Binding of IRP1 (which under iron deficient conditions gains the ability to recognize IREs with high affinity) to the unique IRE in the 5′-UTR of HIF2α mRNA blocks its translation. Iron trafficking across the enterocyte is also controlled extracellularly by the systemic iron regulatory hormone hepcidin (Hepc). Hepcidin can bind to FPN, causing its internalization and degradation, hence decreasing iron export from enterocytes into the blood plasma.

Automatic matches of the figure's words to Homo sapiens gene names (unchecked): HEPH, FES, PCBP1, CA1
